Relations of Homo sapiens CCNE2 in Comparative Toxicogenomics Database, through Pathway Commons
Pathway Commons computed the links between genes from records about chemicals. Many just mean that two genes share a chemical or a treatment in the cited papers.

CCNE2 has its expression controlled by MIR149 [PMID 28238728]; NOG [PMID 27188386]; PIK3CA [PMID 20453058]; TP53 [PMID 32905825]; VEGFC.
CCNE2 is affected by (+)-catechin [PMID 24763279]; (-)-demecolcine [PMID 23649840]; (S)-colchicine [PMID 24211769]; 1,1,1-Trichloro-2-(o-chlorophenyl)-2-(p-chlorophenyl)ethane [PMID 18204070]; 1-fluoro-2,4-dinitrobenzene [PMID 23999411]; 17beta-estradiol [PMID 15897899, 16029874, 19167446, 19698761, 21826169, 24481588 and 2 more]; 2,3,7,8-tetrachlorodibenzodioxine [PMID 26159488]; 2-methoxy-17beta-estradiol [PMID 23967052]; 2-palmitoylglycerol [PMID 37199045]; 4,4'-sulfonyldiphenol [PMID 30684532]; Arsenic [PMID 19945496]; Atropine [PMID 17390078]; BKM120 [PMID 36139627]; Butylparaben [PMID 24481588]; Enterolactone [PMID 19167446]; FR900359 [PMID 37730182]; GW 3965 [PMID 31437187]; GW 4064 [PMID 31437187]; Glyphosate [PMID 31295307]; Lactic Acid [PMID 30851411]; Lasiocarpine [PMID 32234424]; N(alpha)-methyl-L-tryptophan [PMID 31054353]; NS-398 [PMID 24184161]; Nonylphenol [PMID 33516137]; PX-866 [PMID 26660119].
CCNE2 is affected by Resveratrol [PMID 15767336, 19167446]; S-(1,2-dichlorovinyl)-L-cysteine [PMID 35811015]; TDZD-8 [PMID 17440966]; Vincristine [PMID 23649840]; Zinc deficiency [PMID 19071009]; adefovir pivoxil [PMID 25596134]; adenine [PMID 24211769]; afimoxifene [PMID 19698761]; aflatoxin B1 [PMID 20106945, 22100608, 23630614, 32234424]; all-trans-retinoic acid [PMID 16054129, 17138961]; amphotericin B [PMID 28534445]; aristolochic acid A [PMID 33212167]; arsenite(3-) [PMID 22959463, 31646340]; azathioprine [PMID 22623647]; azoxystrobin [PMID 33512557]; benzo[a]pyrene [PMID 20106945, 21632981, 30453624, 32234424, 33411230]; benzo[a]pyrene diol epoxide I [PMID 19150397, 20382639]; biphenyl-4-amine [PMID 32905825]; bis(2-ethylhexyl) phthalate [PMID 31163220]; bisphenol A [PMID 21826169, 25181051, 26364221, 26982218, 28238728, 29275510 and 2 more]; cadmium atom [PMID 24376830, 31646340]; cadmium dichloride [PMID 25596134]; calcitriol [PMID 21592394]; cannabidiol [PMID 21542829, 30742662, 36519830]; carbamazepine [PMID 24752500].
CCNE2 is affected by chloroacetaldehyde [PMID 25596134]; cidofovir anhydrous [PMID 25596134]; cisplatin [PMID 25596134, 27594783]; clodronic acid [PMID 25596134]; cobalt dichloride [PMID 19320972, 19376846]; copper(II) sulfate [PMID 19549813]; coumestrol [PMID 19167446]; cyclosporin A [PMID 17942131, 19159671, 19770486, 20106945, 25562108]; cylindrospermopsin [PMID 23726867]; cytarabine [PMID 21198554]; deguelin [PMID 33512557]; diazinon [PMID 22964155]; diclofenac [PMID 24752500]; dioxygen [PMID 25596134, 26516004]; dorsomorphin [PMID 27188386]; endosulfan [PMID 26159488, 29391264, 30090376]; entinostat [PMID 26272509, 27188386]; ethidium [PMID 15897899]; ethyl methanesulfonate [PMID 23649840]; fluorotelomer alcohol [PMID 30794351]; fulvestrant [PMID 19016759, 31646340]; geldanamycin [PMID 26705709]; harmine [PMID 25751815]; hydrogen chloride [PMID 15046208]; hydroquinone [PMID 23416264].
CCNE2 is affected by ibuprofen [PMID 25596134]; ifosfamide [PMID 25596134]; lamivudine [PMID 15784690]; leflunomide [PMID 28988120]; leptomycin B [PMID 20803015]; lithium chloride [PMID 17440966, 22493441]; methotrexate [PMID 24449571]; methyl methanesulfonate [PMID 23649840]; methylarsonous acid [PMID 19945496, 20886546]; nickel atom [PMID 23638002, 25583101]; nickel dichloride [PMID 17312168]; niclosamide [PMID 27542212, 31398420, 36318118]; nobiletin [PMID 23321314]; ochratoxin A [PMID 30763683]; organotin compound [PMID 32525019]; oxybenzone [PMID 36581016]; paclitaxel [PMID 12929121, 15000894]; palbociclib [PMID 15542782, 22869556, 26318986]; paracetamol [PMID 22230336, 33387578]; parathion [PMID 17390078]; propanal [PMID 26079696]; pyrvinium [PMID 27542212]; quercetin [PMID 14715546, 21632981]; quinolin-8-ol [PMID 21632981]; raloxifene hydrochloride [PMID 26660119].
CCNE2 is affected by ritonavir [PMID 19386116]; rotenone [PMID 28374803, 33512557]; silicon dioxide [PMID 34973136]; sirolimus [PMID 19016759, 27542212]; sodium arsenite [PMID 17998272, 20886546, 24516582, 28595984, 28880708, 34032870]; sotorasib [PMID 36139627]; sulforaphane [PMID 31838189]; sunitinib [PMID 31533062]; tert-butyl hydroperoxide [PMID 15336504]; testosterone [PMID 21592394]; testosterone enanthate [PMID 17440010]; thifluzamide [PMID 33512557]; trametinib [PMID 36139627]; trichostatin A [PMID 24935251, 26272509, 27188386]; urethane [PMID 28818685]; valproic acid [PMID 15799026, 17292431, 22580532, 23179753, 25979313, 27188386]; zidovudine [PMID 15784690]; zoledronic acid [PMID 20977926, 25596134].